Nitrogen metabolism (SABIO-RK pathway)
Class: Energy Metabolism

1. NAD+ + H2O + L-Tryptophan <-> NADH + H+ + NH3 + Indolepyruvate
2. H2O + L-Tryptophan + O2 <-> NH3 + H2O2 + Indolepyruvate
   L-amino-acid oxidase (EC 1.4.3.2): Agkistrodon rhodostoma; Bungarus fasciatus A8QL52; Daboia russelii G8XQX1, P0DI90, P86535; Naja kaouthia P0C2D4; Naja oxiana P0DI91; Ophiophagus hannah; Rattus norvegicus Hao2 (Q07523)
   cofactors: FAD
3. H2O + L-Tryptophan <-> Pyruvate + NH3 + Indole
   tryptophanase (EC 4.1.99.1): Proteus vulgaris tnaA (P28796)
   inhibitors (-): L-Alanine; L-Methionine; L-Phenylalanine; Oxindolyl-L-alanine; beta-Phenyl-DL-serine
4. Ethanolamine <-> NH3 + Acetaldehyde
5. H2O + O2 + Ethanolamine <-> NH3 + H2O2 + Glycolaldehyde
6. H2O + Nitric oxide + Oxidized azurin <-> 2 H+ + Nitrite + Reduced azurin
7. 3 NAD+ + H2O + Ammonium hydroxide <-> 3 NADH + 3 H+ + Nitrite
8. H2O + 3 NADP+ + Ammonium hydroxide <-> 3 H+ + 3 NADPH + Nitrite
9. H2O + Guanine <-> NH3 + Xanthine
   guanine deaminase (EC 3.5.4.3): Homo sapiens GDA (Q9Y2T3); Mus musculus; Saccharomyces cerevisiae
10. H2O + L-Cystathionine <-> L-Cysteine + NH3 + 2-Oxobutyrate
   cystathionine gamma-lyase (EC 4.4.1.1): Bacillus subtilis mccB (O05394); Homo sapiens CTH (P32929); Mus musculus Cth (Q8VCN5)
   inhibitors (-): Aminoethoxyvinylglycine; beta,beta,beta-Trifluoroalanine
   cofactors: Pyridoxal phosphate
11. H2O + Adenine <-> NH3 + Hypoxanthine
   adenine deaminase (EC 3.5.4.2): Aspergillus nidulans aah1 (Q8X1T6); Helicobacter pylori
12. H2O + Biotin amide <-> NH3 + Biotin
13. NAD+ + H2O + L-Amino acid <-> NADH + H+ + NH3 + 2-Oxo acid
14. H2O + Nicotinamide <-> NH3 + Nicotinate
15. H2O + Agmatine <-> NH3 + N-Carbamoylputrescine
   agmatine deiminase (EC 3.5.3.12): Enterococcus faecalis aguA (Q837U5); Pseudomonas aeruginosa
16. 2-Amino-2-deoxy-D-gluconate <-> NH3 + 2-Dehydro-3-deoxy-D-gluconate
   glucosaminate ammonia-lyase (EC 4.3.1.9): Escherichia coli trxB (P0A9P4); Pseudomonas fluorescens Q93HX6
   cofactors: Pyridoxal phosphate
17. H2O + D-Glutamine <-> NH3 + D-Glutamate
18. 2 H2O + 2-(Acetamidomethylene)succinate <-> CO2 + NH3 + Acetate + Succinate semialdehyde
19. H2O + O2 + RCH2NH2 <-> NH3 + Aldehyde + H2O2
20. H2O + Nicotinamide nucleotide <-> NH3 + Nicotinate D-ribonucleotide
21. H2O + O2 + Aminoacetone <-> NH3 + H2O2 + Methylglyoxal
22. H2O + Pterin <-> NH3 + 2,4-Dihydroxypteridine
   pterin deaminase (EC 3.5.4.11): Agrobacterium tumefaciens
23. H2O + Creatinine <-> NH3 + N-Methylhydantoin
24. H2O + Sepiapterin <-> NH3 + Xanthopterin-B2
   pterin deaminase (EC 3.5.4.11): Agrobacterium tumefaciens
25. beta-Alanyl-CoA <-> NH3 + Acryloyl-CoA
26. H+ + Hydrogencarbonate + Cyanate <-> CO2 + Carbamate
27. H2O + Blasticidin S <-> NH3 + Deaminohydroxyblasticidin S
28. H2O + Monoamide of a dicarboxylic acid <-> NH3 + Dicarboxylate
29. H2O + 1-(4-Amino-2-methylpyrimid-5-ylmethyl)-3-(beta-hydroxyethyl)-2-methylpyridinium bromide <-> NH3 + 1-(4-Hydroxy-2-methylpyrimid-5-ylmethyl)-3-(beta-hydroxyethyl)-2-methylpyridinium bromide
30. 2 H2O + NH3 + 6 Ferricytochrome c <-> 7 H+ + 6 Ferrocytochrome c + Nitrite
31. Ferricytochrome c + Nitrite <-> Ferrocytochrome c + Nitrate
32. H2O + Ferricytochrome c + Nitric oxide <-> 2 H+ + Ferrocytochrome c + Nitrite
33. H2O + Amide <-> NH3 + Carboxylate
34. NAD+ + L-Lysine <-> NADH + H+ + NH3 + 1,2-Didehydropiperidine-2-carboxylate
35. Acceptor + Hydrazine <-> Reduced acceptor + Nitrogen
36. NADH + H+ + O2 + Anthranilate <-> NAD+ + CO2 + NH3 + Catechol
37. H+ + NADPH + O2 + Anthranilate <-> NADP+ + NH3 + 2,3-Dihydroxybenzoate
38. 2 H2O + Nitrile <-> NH3 + Carboxylate
39. NAD+ + H2O + L-Phenylalanine <-> NADH + H+ + NH3 + Phenylpyruvate
   phenylalanine dehydrogenase (EC 1.4.1.20): Bacillus badius pdh (Q59224); Lysinibacillus sphaericus pdh (P23307); Thermoactinomyces intermedius pdh (P22823)
40. L-Phenylalanine <-> NH3 + trans-Cinnamate
   phenylalanine ammonia-lyase (EC 4.3.1.24): Anabaena variabilis; Arabidopsis thaliana PAL1 (P35510), PAL2 (P45724), PAL3 (P45725), PAL4 (Q9SS45); Bambusa oldhamii PAL2 (C0LL35), PAL1 (Q6ST23); Brassica juncea; Fagopyrum esculentum; Glycine max PAL1 (P27991); Gossypium hirsutum G8FRB7; Ipomoea batatas; Nicotiana tabacum LOC107769293 (C6ZIA5), TPA1 (P25872), PALA (P35513), P45733; Nostoc punctiforme Npun_R2068 (B2J528); Petroselinum crispum PAL1 (P24481), PAL3 (P45729); Rhodobacter sphaeroides hutH (Q3IWB0); Rhodotorula glutinis PAL (Q2VMT1); Sinapis alba; Solanum lycopersicum; Solanum tuberosum; Zea mays PAL1 (Q8VXG7)
   phenylalanine/tyrosine ammonia-lyase (EC 4.3.1.25): Zea mays PAL1 (Q8VXG7)
   tyrosine ammonia-lyase (EC 4.3.1.23): Rhodobacter capsulatus; Rhodobacter sphaeroides hutH (Q3IWB0)
   inhibitors (-): (R)-(+)-1-Amino-3',4'-dichlorobenzylphosphonic acid; (R)-1-Amino-2-(4-fluorophenyl)ethylphosphonic acid; 1-Amino-(4-methylnaphthalen-1-yl)methylphosphonic acid; 1-Amino-(naphthalen-2-yl)methylphosphonic acid; 1-Amino-2'-methylbenzylphosphonic acid; 1-Amino-3',4'-dimethylbenzylphosphonic acid; 1-Amino-3'-bromobenzylphosphonic acid; 1-Amino-3'-chlorobenzylphosphonic acid; 1-Amino-3'-nitro-4'-methylbenzylphosphonic acid; 1-Amino-3-phenylpropylphosphonic acid; 1-Amino-4'-ethylbenzylphosphonic acid; 1-Amino-4'-fluorobenzylphosphonic acid; 1-Amino-4-chloro-3-nitrobenzylphosphonic acid; 1-Methyl-2-aminoindane-2-phosphonic acid; 1-Naphthylglycine; 2-Amino-4'-fluorophenylacetic acid; 2-Amino-4-bromoindane-2-phosphonic acid; 2-Amino-4-hydroxyindane-2-phosphonic acid; 2-Aminoindan-2-carboxylic acid; 2-Aminoindane-2-phosphonic acid; 2-Aminomethyl-3-phenyl-propanoic acid; 2-Aminooxyacetic acid; 2-Hydroxycinnamate; 2-Mercaptoethanol; 3-Hydroxycinnamate; 3-Phenylpropiolic acid; 4-Coumarate; Benzoate; Caffeate; Cinnamic acid; Coumarilic acid; D-2-Aminooxy-3-phenylpropanoic acid; D-Phenylalanine; DL-2-Hydroxyphenylalanine; DL-beta-Phenylserine; Glycine; L-2-Aminooxy-3-phenylpropanoic acid; L-Phenyllactate; NH4+; O-Methyl hydroxylamine; Phenylpropanoate; alpha-Methyl-m-tyrosine; trans-trans-Sorbic acid
41. L-Dopa <-> NH3 + 3,4-Dihydroxy-trans-cinnamate
42. 2 H+ + Hydroxylamine + 2 Reduced methyl viologen <-> H2O + NH3 + 2 Methyl viologen
   nitrite reductase (cytochrome; ammonia-forming) (EC 1.7.2.2): Escherichia coli; Shewanella oneidensis nrfA (Q8EAC7)
   cofactors: Heme
43. 7 H+ + Nitrite + 6 Reduced methyl viologen <-> 2 H2O + NH3 + 6 Methyl viologen
   nitrite reductase (cytochrome; ammonia-forming) (EC 1.7.2.2): Escherichia coli; Shewanella oneidensis nrfA (Q8EAC7)
   inhibitors (-): Sulfite
   cofactors: Heme
44. H2O + 5-Aminopentanamide <-> NH3 + 5-Aminopentanoate
45. H2O + Amidines <-> NH3 + n+1 Amide
46. H2O + O2 + Amine <-> NH3 + Aldehyde + H2O2
47. H2O + Adenosine <-> NH3 + Inosine
   adenosine deaminase (EC 3.5.4.4): Gallus gallus ADA2 (P84520); Helicobacter pylori HP_0267 (O25046); Homo sapiens ADA (P00813), LACC1 (Q8IV20); Mus musculus Ada (P03958); Plasmodium falciparum ADA (Q8IJA9); Thermotoga maritima mtaD (Q9X034); Xenopus laevis
   inhibitors (-): Deoxycoformycin; Hypoxanthine; Purine nucleoside
   cofactors: Zn2+
48. H2O + L-Isoleucine + O2 <-> NH3 + H2O2 + 3-Methyl-2-oxopentanoate
   L-amino-acid oxidase (EC 1.4.3.2): Agkistrodon rhodostoma; Bungarus fasciatus; Daboia russelii G8XQX1, P0DI90, P86535; Naja kaouthia P0C2D4; Ophiophagus hannah
   cofactors: FAD
49. H2O + N-Formimino-L-aspartate <-> NH3 + N-Formyl-L-aspartate
50. Glycine <-> alpha-Amino acid
51. NAD+ + H2O + Glycine <-> NADH + H+ + NH3 + Glyoxylate
52. NAD+ + Glycine + 5,6,7,8-Tetrahydrofolate <-> NADH + H+ + CO2 + NH3 + 5,10-Methylenetetrahydrofolate
   aminomethyltransferase (EC 1.4.4.2 1.8.1.4 2.1.2.10): Canis familiaris DLD (P49819), AMT (Q9TSZ7); Homo sapiens DLD (P09622), GLDC (P23378), GCSH (P23434), AMT (P48728); Oryctolagus cuniculus GCSH (Q9N121); Rattus norvegicus Gcsh (Q5I0P2), Amt (Q5XI85), Dld (Q6P6R2)
   aminomethyltransferase (EC 2.1.2.10): Pisum sativum
   dihydrolipoyl dehydrogenase (EC 1.4.4.2 2.1.2.10 1.8.1.4): Pisum sativum GDCSH (P16048), GDCSP (P26969), LPD (P31023), GDCST (P49364)
   cofactors: H protein
53. H2O + Glycine + O2 <-> NH3 + Glyoxylate + H2O2
   glycine oxidase (EC 1.4.3.19): Bacillus subtilis thiO (O31616)
   L-amino-acid oxidase (EC 1.4.3.2): Ophiophagus hannah
54. Dihydrogen carbonate <-> H2O + CO2
   carbonate dehydratase (EC 4.2.1.1): Arabidopsis thaliana; Candida albicans NCE103 (Q5AJ71); Cryptococcus neoformans CAN2 (Q3I4V7); Homo sapiens CA1 (P00915), CA2 (P00918), CA4 (P22748), CA5A (P35218), CA7 (P43166), CA13 (Q8N1Q1), CA14 (Q9ULX7); Mus musculus Ca15 (Q99N23); Spinacia oleracea P16016
   activators (+): 2-(2-Aminoethyl)pyridine; 2-Aminomethylpyridine; 4-(2-Aminoethyl)morpholine; D-Dopa; D-Histidine; D-Phenylalanine; D-Tryptophan; Dopamine; Histamine; Imidazole; L-Adrenaline; L-Dopa; L-Histidine; L-Phenylalanine; L-Tryptophan; L-Tyrosine; N-(2-Aminoethyl)piperazine; Serotonin; p-Aminophenylalanine
   inhibitors (-): Acetazolamide; Azide; Cl-; Co2+; Ethylsulfonamide; Methylsulfonamide; N-Hexylsulfonamide; Nitrate; Sulfate; Thiocyanate; Zn2+
   cofactors: Zn2+
55. H2O + O2 + Pyridoxamine phosphate <-> NH3 + Pyridoxal phosphate + H2O2
   pyridoxal 5'-phosphate synthase (EC 1.4.3.5): Escherichia coli pdxH (P0AFI7); Homo sapiens PNPO (Q9NVS9)
   inhibitors (-): 4-Deoxypyridoxine 5'-phosphate
   cofactors: Riboflavin-5-phosphate
56. H2O + L-Valine + NADP+ <-> H+ + NADPH + NH3 + alpha-Ketovaline
57. H2O + Formamide <-> NH3 + Formate
58. H2O + N-Carbamoyl-L-aspartate <-> L-Aspartate + CO2 + NH3
59. H2O + O2 + Putrescine <-> NH3 + H2O2 + 4-Aminobutanal
   diamine oxidase (EC 1.4.3.22): Lathyrus cicera; Lens culinaris; Pisum sativum; Sus scrofa AOC1 (Q9TRC7)
   primary-amine oxidase (EC 1.4.3.21): Hyoscyamus niger; Nicotiana tabacum MPO1 (A4GZ88); Pisum sativum Q43077
   inhibitors (-): Tyramine
60. H2O + N-Carbamoyl-beta-alanine <-> CO2 + NH3 + beta-Alanine
   beta-ureidopropionase (EC 3.5.1.6): Arabidopsis thaliana PYD3 (Q8H183); Homo sapiens UPB1 (Q9UBR1); Rattus norvegicus Upb1 (Q03248); Zea mays B4FSZ8
   inhibitors (-): (R)-2-Phenylpropionic acid; (RS)-2-(2,6-Dinitrophenoxy)-propionic acid; (RS)-2-Benzylpropionic acid; (S)-2-Phenylpropionic acid; 5-Aminolevulinate; Butanoate; Cyclopropane carboxylic acid; Isobutanoate; Phenylpropanoate; Propanoate
61. L-threo-3-Methylaspartate <-> NH3 + Mesaconate
62. H2O + O2 + D-Aspartate <-> NH3 + H2O2 + Oxaloacetate
   D-amino-acid oxidase (EC 1.4.3.3): Rhodosporidium toruloides DAO1 (P80324)
   D-aspartate oxidase (EC 1.4.3.1): Caenorhabditis elegans ddo-3 (O01739), ddo-1 (O45307), ddo-2 (Q19564); Homo sapiens DDO (Q99489)
   cofactors: FAD
63. 2 H+ + Nitrite + Reduced pseudoazurin <-> H2O + Nitric oxide + Oxidized pseudoazurin
   nitrite reductase (NO-forming) (EC 1.7.2.1): Achromobacter cycloclastes nirK (P25006); Achromobacter xylosoxidans nirK (P81445); Alcaligenes faecalis nirK (P38501)
64. H2O + Urea-1-carboxylate <-> 2 CO2 + 2 NH3
65. Nitrate + Ferrocytochrome <-> H2O + Ferricytochrome + Nitrite
66. H2O + O2 + Histamine <-> NH3 + H2O2 + Imidazole-4-acetaldehyde
   diamine oxidase (EC 1.4.3.22): Lathyrus cicera
67. NAD+ + H2O + L-Serine <-> NADH + H+ + NH3 + 3-Hydroxypyruvate
68. L-Histidine <-> NH3 + Urocanate
   histidine ammonia-lyase (EC 4.3.1.3): Streptomyces griseus hutH (P24221)
   inhibitors (-): D-Histidine
69. H2O + N-Formimino-L-glutamate <-> NH3 + N-Formyl-L-glutamate
   formimidoylglutamate deiminase (EC 3.5.3.13): Pseudomonas aeruginosa hutF (Q9HU77)
   cofactors: Cd2+; Cu2+; Ni2+; Zn2+
70. H2O + Cytosine <-> Uracil + NH3
71. H2O + dCTP <-> NH3 + dUTP
72. ATP + NH3 + Deamino-NAD+ <-> NAD+ + Diphosphate + AMP
73. n ATP + 6 H+ + 6 Reduced flavodoxin + Nitrogen <-> n ADP + n Phosphate + 2 NH3 + 6 Oxidized flavodoxin
74. H2O + Acetamide <-> NH3 + Acetate
   amidase (EC 3.5.1.4): Pseudomonas aeruginosa
75. NAD+ + H2O + L-Leucine <-> NADH + H+ + NH3 + 4-Methyl-2-oxopentanoate
   phenylalanine dehydrogenase (EC 1.4.1.20): Bacillus badius pdh (Q59224); Lysinibacillus sphaericus pdh (P23307); Thermoactinomyces intermedius pdh (P22823)
   valine dehydrogenase (NADP+) (EC 1.4.1.8): Streptomyces fradiae vdh (P40176)
76. H2O + L-Tyrosine <-> Pyruvate + NH3 + Phenol
77. H2O + Cytidine <-> NH3 + Uridine
   cytidine deaminase (EC 3.5.4.5): Homo sapiens CDA (P32320)
78. H2O + dCMP <-> NH3 + dUMP
   dCMP deaminase (EC 3.5.4.12): Homo sapiens DCTD (P32321)
   activators (+): dCTP
   inhibitors (-): 2'-beta-D-deoxyribose pyrimidin-2-one 5'-phosphate; dTTP
79. H2O + O2 + Cyclohexylamine <-> NH3 + H2O2 + Cyclohexanone
80. H2O + Guanosine <-> NH3 + Xanthosine
81. H2O + Allantoate <-> CO2 + NH3 + Ureidoglycine
   allantoate deiminase (EC 3.5.3.9): Glycine max; Oryza sativa
82. H2O + O2 + Serotonin <-> NH3 + H2O2 + 5-Hydroxyindoleacetaldehyde
   monoamine oxidase (EC 1.4.3.4): Mesocricetus auratus; Rattus norvegicus Maob (P19643), Maoa (P21396)
   inhibitors (-): 7-O-(2,3-Dihydroxypropyl)-daidzein; 7-O-2-(1,3-Dioxanyl)ethyl-daidzein; 7-O-4-Bromobutyl-daidzein; 7-O-4-Bromohexyl-daidzein; 7-O-Allyl-daidzein; 7-O-Ethyl-daidzein; 7-O-omega-Bromopropyl-daidzein; Daidzein-7-O-[omega-carboxydecyl] ether; Deczein; Hepzein; Hexzein
   cofactors: FAD
83. H2O + Protein glutamine <-> NH3 + Protein glutamate
84. H2O + 2'-Deoxycytidine <-> NH3 + 2'-Deoxyuridine
   cytidine deaminase (EC 3.5.4.5): Homo sapiens CDA (P32320)
   inhibitors (-): 1-[3,4-dihydroxy-5-(hydroxymethyl)oxolan-2-yl]-4-hydroxy-1,3-diazinan-2-one; 5-Fluorozebularine; 6-[3,5(Cytidyl)acryloylamino] hexanoic acid; Uridine
85. H2O + L-Arginine <-> NH3 + L-Citrulline
   arginine deiminase (EC 3.5.3.6): Mycoplasma arginini arcA (P23793); Mycoplasma arthritidis arcA (Q9RND4); Mycoplasma hominis arcA (P41141); Pseudomonas aeruginosa arcA (P13981); Trichomonas vaginalis
   protein-arginine deiminase (EC 3.5.3.15): Porphyromonas gingivalis PG_1424 (Q9RQJ2)
   inhibitors (-): 1,1,2,2-Tetramethylguanidine; 1,1-Dimethylguanidine; 1,2-Dimethylguanidine; Agmatine; Aminoguanidine; Arcaine; Ethylguanidine; Formylguanidine; Guanidine; Homoarginine; L-alpha-Aminobutyrate; Lysine; Methylguanidine; Nitroguanidine; O-Methyl-isourea; Zn2+
   cofactors: FAD; Riboflavin-5-phosphate
86. erythro-3-Hydroxy-L-aspartate <-> NH3 + Oxaloacetate
   erythro-3-hydroxy-L-aspartate ammonia-lyase (EC 4.3.1.20): Delftia sp. dthadh (B2DFG5)
87. H2O + Cystathionine <-> Pyruvate + NH3 + L-Homocysteine
   dimethylpropiothetin dethiomethylase (EC 4.4.1.3): Bacillus subtilis metC (O31632), patB (Q08432)
   cystathionine gamma-lyase (EC 4.4.1.1): Streptococcus anginosus lcd (Q8L0M8)
   cofactors: Pyridoxal phosphate
88. H2O + L-Serine O-sulfate <-> Pyruvate + NH3 + Sulfate
89. NAD+ + H2O + L-Alanine <-> Pyruvate + NADH + H+ + NH3
   valine dehydrogenase (NADP+) (EC 1.4.1.8): Streptomyces fradiae vdh (P40176)
   alanine dehydrogenase (EC 1.4.1.1): Bacillus subtilis ald (Q08352)
   inhibitors (-): D-Alanine; D-Lactate; L-Lactate; Oxamate
90. H2O + Urea <-> CO2 + 2 NH3
   urease (EC 3.5.1.5): Canavalia ensiformis P07374; Enterobacter aerogenes ureC (P18314), ureB (P18315), ureA (P18316); Helicobacter pylori ureA (P14916), ureB (P69996); Lactobacillus fermentum; Oryza sativa; Streptococcus salivarius ureC (P50047), ureA (Q55053), ureB (Q55054)
   inhibitors (-): Mn2+
   cofactors: Ni2+
91. Nitrate + 2 Ferrocytochrome b <-> H2O + 2 Ferricytochrome b + Nitrite
92. Acetaldehyde + H2O2 + Nitrite <-> H2O + O2 + Nitroethane
   nitroalkane oxidase (EC 1.7.3.1): Fusarium oxysporum Q8X1D8
   cofactors: FAD
93. NAD+ + H2O + Nitrite <-> NADH + H+ + Nitrate
94. H2O + Nitrite <-> 2 H+ + Nitrate
95. H2O + NADP+ + Nitrite <-> H+ + NADPH + Nitrate
96. H2O + 2 Oxidized ferredoxin + Nitrite <-> 2 Reduced ferredoxin + Nitrate
97. H2O + Nitrite <-> O2 + Hydroxylamine
98. L-Glutamate + 2-Oxo acid <-> 2-Oxoglutarate + alpha-Amino acid
99. H2O + O2 + D-Glutamate <-> NH3 + H2O2 + 2-Oxoglutarate
   D-amino-acid oxidase (EC 1.4.3.3): Rhodosporidium toruloides DAO1 (P80324)
   D-aspartate oxidase (EC 1.4.3.1): Caenorhabditis elegans ddo-3 (O01739), ddo-1 (O45307), ddo-2 (Q19564); Homo sapiens DDO (Q99489)
   cofactors: FAD
100. ATP + Carbamate <-> ADP + Carbamoyl phosphate
   biotin carboxylase (EC 6.3.4.14): Escherichia coli accC (P24182)
   carbamate kinase (EC 2.7.2.2): Enterococcus faecalis arcC1 (P0A2X7), arcC2 (P59625); Escherichia coli allK (P37306)
   inhibitors (-): AMP; Arginine; GMP
   cofactors: Mg2+
101. Carbamate <-> CO2 + NH3
102. 2 Nitric oxide + Reduced acceptor <-> H2O + Nitrous oxide + Acceptor
103. H2O + Acceptor + Nitrogen <-> Nitrous oxide + Reduced acceptor
104. 16 ATP + 8 H+ + 16 H2O + 8 Reduced ferredoxin + Nitrogen <-> 16 ADP + 16 Phosphate + 2 NH3 + 8 Oxidized ferredoxin + Hydrogen
105. alpha-Amino acid <-> NH3 + 2-Oxo acid
106. alpha-Amino acid <-> NH3 + 2,3-Ene acid
107. NAD+ + H2O + alpha-Amino acid <-> NADH + H+ + NH3 + 2-Oxo acid
108. H2O + O2 + alpha-Amino acid <-> NH3 + H2O2 + 2-Oxo acid
109. H2O + NADP+ + alpha-Amino acid <-> H+ + NADPH + NH3 + 2-Oxo acid
110. H2O + alpha-Amino acid + Acceptor <-> NH3 + 2-Oxo acid + Reduced acceptor
111. L-Aspartate <-> NH3 + Fumarate
   aspartate ammonia-lyase (EC 4.3.1.1): Escherichia coli aspA (P0AC38)
   cofactors: Mg2+
112. ATP + L-Aspartate + NH3 <-> L-Asparagine + Diphosphate + AMP
113. ATP + L-Aspartate + NH3 <-> ADP + Phosphate + L-Asparagine
114. L-Aspartate <-> Nitrogenous compounds
115. ATP + H2O + L-Aspartate + L-Glutamine <-> L-Asparagine + L-Glutamate + Diphosphate + AMP
116. NADH + H+ + 2 Nitric oxide <-> NAD+ + H2O + Nitrous oxide
   nitric oxide reductase (cytochrome c) (EC 1.7.2.5): Fusarium oxysporum CYP55A1 (P23295)
   nitric oxide reductase [NAD(P), nitrous oxide-forming] (EC 1.7.1.14): Cupriavidus necator hmp (P39662); Escherichia coli hmp (P24232); Saccharomyces cerevisiae YHB1 (P39676)
   NADH oxidase (H2O-forming) (EC 1.6.3.4): Clostridium acetobutylicum fprA2 (Q97GC0)
   inhibitors (-): Cyanide
   cofactors: FAD; Heme; Riboflavin-5-phosphate
117. NADH + 2 O2 + 2 Nitric oxide <-> NAD+ + H+ + 2 Nitrate
   nitric oxide dioxygenase (EC 1.14.12.17): Cupriavidus necator hmp (P39662); Escherichia coli hmp (P24232); Giardia lamblia hmpA (E2RTZ4); Saccharomyces cerevisiae YHB1 (P39676)
   inhibitors (-): Carbon monoxide; Cyanide
   cofactors: FAD; Heme
118. H+ + NADPH + 2 Nitric oxide <-> H2O + NADP+ + Nitrous oxide
   nitric oxide reductase (cytochrome c) (EC 1.7.2.5): Fusarium oxysporum CYP55A1 (P23295)
   inhibitors (-): Cl-
119. H2O + L-Citrulline <-> CO2 + NH3 + L-Ornithine
120. H2O + L-Homocysteine <-> NH3 + 2-Oxobutyrate + Hydrogen sulfide
   cystathionine gamma-lyase (EC 4.4.1.1): Homo sapiens CTH (P32929)
   homocysteine desulfhydrase (EC 4.4.1.2): Bacillus subtilis mccB (O05394)
   cofactors: Pyridoxal phosphate
121. Carbamoyl phosphate <-> Cyclic amidines
122. 2 H2O + NH3 + 6 Oxidized ferredoxin <-> 7 H+ + 6 Reduced ferredoxin + Nitrite
   enzyme (EC ): Equus caballus CYCS (P00004), MB (P68082)
123. 2 L-Glutamate + 2 Oxidized ferredoxin <-> L-Glutamine + 2-Oxoglutarate + 2 Reduced ferredoxin
124. H2O + L-Asparagine <-> L-Aspartate + NH3
   asparaginase (EC 3.5.1.1): Arabidopsis thaliana At3g16150 (Q8GXG1); Escherichia coli ansB (P00805); Mycobacterium tuberculosis ansA (P9WPX5); Nostoc sp. all3922 (Q8YQB1); Saccharomyces cerevisiae ASP3-1 (P0CZ17); Solanum lycopersicum LOC101245157 (A0A3Q7H1V9); Synechocystis sp. sll0422 (P74383)
   glutamin-(asparagin-)ase (EC 3.5.1.38): Acinetobacter glutaminasificans ansB (P10172)
   N4-(beta-N-acetylglucosaminyl)-L-asparaginase (EC 3.5.1.26): Elizabethkingia meningoseptica; Homo sapiens AGA (P20933)
   beta-aspartyl-peptidase (EC 3.4.19.5): Arabidopsis thaliana At5g08100 (P50287); Escherichia coli iaaA (P37595); Lupinus luteus Q9ZSD6
   cofactors: K+
125. NADH + H+ + O2 + Nitrogenous compounds <-> NAD+ + NH3 + Fatty acid
126. H+ + NADPH + O2 + Nitrogenous compounds <-> NADP+ + NH3 + Fatty acid
127. ATP + L-Glutamate + NH3 <-> ADP + Phosphate + L-Glutamine
   glutamate---ammonia ligase (EC 6.3.1.2): Anabaena azollae glnA (Q9RHZ1); Arabidopsis thaliana GLN1-1 (Q56WN1), GLN1-2 (Q8LCE1), GLN1-4 (Q9FMD9), GLN1-3 (Q9LVI8); Bacillus caldolyticus; Bacillus subtilis glnA (P12425), tnrA (Q45666); Canis familiaris; Escherichia coli glnA (P0A9C5); Homo sapiens GLUL (P15104); Hordeum vulgare P13564, Q06378; Medicago truncatula O04998; Oryza sativa GLN1-2 (P14654), GLN1-1 (P14656); Phaseolus vulgaris P04771; Pseudomonas taetrolens; Ruminococcus albus; Zea mays GLN6 (P38559), GLN5 (P38562)
   glutamate---methylamine ligase (EC 6.3.4.12): Methylovorus mays A9ZPH9
   activators (+): Magnesium chloride; Mg2+; Mn2+; MnCl2
   inhibitors (-): AMP; L-Methionine sulfoximine; Phosphinothricin
   cofactors: Mg2+; Mn2+
128. 2 L-Glutamate + NADP+ <-> H+ + L-Glutamine + NADPH + 2-Oxoglutarate
   glutamate synthase (NADPH) (EC 1.4.1.13): Bacillus subtilis gltB (O34399), gltA (P39812); Escherichia coli gltB (P09831), gltD (P09832)
   inhibitors (-): NAD+
129. NAD+ + H2O + L-Glutamate <-> NADH + H+ + NH3 + 2-Oxoglutarate
   glutamate dehydrogenase [NAD(P)+] (EC 1.4.1.3): Bos taurus GLUD1 (P00366); Homo sapiens GLUD1 (P00367), GLUD2 (P49448); Mustela vison; Pyrococcus furiosus gdhA (P80319); Pyrococcus horikoshii gdhA (P0CL73); Rattus norvegicus Glud1 (P10860); Spermophilus richardsonii; Sulfolobus solfataricus gdhA-2 (P80053); Thermococcus kodakaraensis gdhA (O59650)
   glutamate dehydrogenase (EC 1.4.1.2): Bacillus subtilis rocG (P39633); Chlamydomonas reinhardtii gdh (Q7XXT3); Clostridium symbiosum; Dictyostelium discoideum gluD (Q54KB7); Escherichia coli gdhA (P00370); Laccaria bicolor; Mycobacterium smegmatis gdh (A0R1C2), garA (P9WJA9); Pyrobaculum islandicum Q9Y8I4
   glutamate dehydrogenase (NADP+) (EC 1.4.1.4): Salmonella typhimurium gdhA (P15111)
   activators (+): ADP; AMP; KCl; Leucine; NaCl; NaI; Sodium acetate
   inhibitors (-): ATP; Diethylstilbestrol; GTP; GarA; KCl; NaCl; NaI; Palmitoyl-CoA; Potassium nitrate; Sodium acetate; Sulfite
130. NAD+ + 2 L-Glutamate <-> NADH + H+ + L-Glutamine + 2-Oxoglutarate
   glutamate synthase (NADH) (EC 1.4.1.14): Bacillus subtilis gltB (O34399), gltA (P39812); Saccharomyces cerevisiae GLT1 (Q12680)
131. H2O + L-Glutamate + O2 <-> NH3 + H2O2 + 2-Oxoglutarate
   L-amino-acid oxidase (EC 1.4.3.2): Bungarus fasciatus; Ophiophagus hannah
132. H2O + L-Glutamate + NADP+ <-> H+ + NADPH + NH3 + 2-Oxoglutarate
   glutamate dehydrogenase (NADP+) (EC 1.4.1.4): Chlamydomonas reinhardtii gdh (Q7XXT3); Escherichia coli gdhA (P00370); Pyrobaculum islandicum Q9Y8I4; Salmonella typhimurium gdhA (P15111)
   glutamate dehydrogenase [NAD(P)+] (EC 1.4.1.3): Pyrococcus furiosus gdhA (P80319); Pyrococcus horikoshii gdhA (P0CL73); Rattus norvegicus Glud1 (P10860); Squalus acanthias; Sulfolobus solfataricus gdhA-2 (P80053); Thermococcus kodakaraensis gdhA (O59650)
   cofactors: Mg2+
133. H2O + Cyclic amidines <-> NH3 + Cyclic amide
134. H2O + L-Glutamine <-> L-Glutamate + NH3
   glutaminase (EC 3.5.1.2): Arabidopsis thaliana ADCS (Q8LPN3); Aspergillus oryzae; Bacillus subtilis glsA2 (O07637), glsA1 (O31465), pdxS (P37527), pdxT (P37528); Escherichia coli ansB (P00805), glsA2 (P0A6W0), glmS (P17169), glsA1 (P77454); Homo sapiens GLS (O94925), GLS2 (Q9UI32); Lactococcus lactis pyrG (Q9CI75); Rattus norvegicus Gls2 (P28492); Saccharomyces cerevisiae SNO1 (Q03144), SNZ1 (Q03148)
   CTP synthase (EC 6.3.4.2): Escherichia coli pyrG (P0A7E5); Lactococcus lactis pyrG (Q9CI75)
   Pentosyltransferases (EC 2.4.2): Saccharomyces cerevisiae HIS7 (P33734)
   glutaminyl-tRNA synthase (glutamine-hydrolysing) (EC 6.3.5.7): Streptococcus pyogenes
   glutamin-(asparagin-)ase (EC 3.5.1.38): Acinetobacter glutaminasificans ansB (P10172)
   Ammonia-lyases (EC 2.4.2 4.3.1): Thermotoga maritima hisF (Q9X0C6), hisH (Q9X0C8)
   amidophosphoribosyltransferase (EC 2.4.2.14): Escherichia coli purF (P0AG16)
   activators (+): 1-(5'-Phosphoribosyl)-5-amino-4-imidazolecarboxamide; 5-(5-Phospho-D-ribosylaminoformimino)-1-(5-phosphoribosyl)-imidazole-4-carboxamide; ATP; D-erythro-1-(Imidazol-4-yl)glycerol 3-phosphate; GTP; L-Glutamyl-tRNA(Gln); N-(5'-Phospho-D-1'-ribulosylformimino)-5-amino-1-(5''-phospho-D-ribosyl)-4-imidazolecarboxamide; N-(hydroxyimino)-5-aminoimidazole-4-carboxamide; NH4+; Phosphate; Phosphoarabinitolyl-formimino-AICAR-phosphate
   inhibitors (-): Acivicin; Ampicillin; Bis-2-(5-phenylacetimido-1,2,4-thiadiazol-2-yl)ethyl sulfide; Mg2+; Mn2+; N-(5'-Phospho-D-1'-ribulosylformimino)-5-amino-1-(5''-phospho-D-ribosyl)-4-imidazolecarboxamide; Penicillin; Phosphate
   cofactors: Adenosine 5-O-(3-thiotriphosphate); UTP
135. ATP + H2O <-> NH3 + ITP
136. ADP + H2O <-> NH3 + IDP
137. O2 + NH3 <-> H2O + Hydroxylamine
138. 2 ATP + H2O + CO2 + NH3 <-> 2 ADP + Phosphate + Carbamoyl phosphate
   carbamoyl-phosphate synthase (ammonia) (EC 6.3.4.16): Homo sapiens CPS1 (P31327); Rattus norvegicus; Sus scrofa
   carbamoyl-phosphate synthase (glutamine-hydrolysing) (EC 6.3.5.5): Escherichia coli carB (P00968), carA (P0A6F1); Geobacillus stearothermophilus carA (P54324), carB (Q9ZB63)
   activators (+): N-Acetyl-L-glutamate
   cofactors: Mg2+
139. H2O + AMP <-> NH3 + IMP
   AMP deaminase (EC 3.5.4.6): Arabidopsis thaliana AMPD (O80452); Dictyostelium discoideum amdA (Q54DD0); Homo sapiens AMPD1 (P23109), AMPD3 (Q01432), AMPD2 (Q01433); Pisum sativum
   activators (+): ADP; ATP; Li2SO4; dATP
   inhibitors (-): GTP; Phosphate
140. NAD+ + H2O + NH3 <-> NADH + H+ + Hydroxylamine
141. ATP + CO2 + NH3 <-> ADP + Carbamoyl phosphate
   carbamate kinase (EC 2.7.2.2): Enterococcus faecalis arcC1 (P0A2X7), arcC2 (P59625); Mycoplasma arthritidis
   cofactors: Mn2+